MetaCyc pathway: folate polyglutamylation

7 reactions in ModelSEED biochemistry, ordered through shared intermediates.

1. rxn00692 | 5,10-Methylenetetrahydrofolate:glycine hydroxymethyltransferase | H2O + Glycine + 5-10-Methylenetetrahydrofolate <=> L-Serine + Tetrahydrofolate | EC 2.1.2.1; dG'0 1.5 +/- 0.2 kcal/mol (openTECR)
2. rxn00690 | Formate:tetrahydrofolate ligase (ADP-forming) | ATP + Formate + Tetrahydrofolate <=> ADP + Phosphate + 10-Formyltetrahydrofolate | EC 6.3.4.3; dG'0 -2.3 +/- 0.0 kcal/mol (openTECR)
3. rxn06627 | FORMYLTHFGLUSYNTH-RXN.c | ADP + Phosphate => ATP + L-Glutamate | EC 6.3.2.17; dG'0 -47.9 +/- 1.6 kcal/mol (dGPredictor)
4. rxn36719 | tetrahydrofolylpolyglutamate synthase | ATP + L-Glutamate + 5,10-methylenetetrahydropteroyl tri-L-glutamate <=> ADP + Phosphate + H+ + 5,10-methylenetetrahydropteroyl tetra-L-glutamate | EC 6.3.2.17; dG'0 -4.4 +/- 0.7 kcal/mol (eQuilibrator)
5. rxn36720 | tetrahydrofolylpolyglutamate synthase | ATP + L-Glutamate + 5,10-methylenetetrahydropteroyl tetra-L-glutamate <=> ADP + Phosphate + H+ + 5,10-methylenetetrahydropteroyl penta-L-glutamate | EC 6.3.2.17; dG'0 -4.8 +/- 0.7 kcal/mol (eQuilibrator)
6. rxn46861 | unnamed reaction | ATP + Formate + THF-GLU-N <=> ADP + Phosphate | EC 6.3.4.3
7. rxn48466 | unnamed reaction | L-Serine + THF-GLU-N <=> H2O + Glycine | EC 2.1.2.1

Classes: Folate Biosynthesis; Vitamin Biosynthesis; Cofactor, Prosthetic Group, Electron Carrier, and Vitamin Biosynthesis

Contains: glycine biosynthesis I